L-histidine biosynthesis in Bacillus cereus (strain 03BB102)

Class: Amino-acid biosynthesis

Sub-pathway: L-histidine from 5-phospho-alpha-D-ribose 1-diphosphate
Step 1 of 9: ATP phosphoribosyltransferase, gene hisG (BCA_1460), UniProt C1EMQ2, EC 2.4.2.17
  1-(5-phospho-beta-D-ribosyl)-ATP + diphosphate = 5-phospho-alpha-D-ribose 1-diphosphate + ATP [RHEA:18473]
  Location: Cytoplasm
  Function: Catalyzes the condensation of ATP and 5-phosphoribose 1-diphosphate to form N'-(5'-phosphoribosyl)-ATP (PR-ATP). Has a crucial role in the pathway because the rate of histidine biosynthesis seems to be controlled primarily by regulation of HisG enzymatic activity.
  Evidence for the pathway: by sequence model
Step 1 of 9: ATP phosphoribosyltransferase regulatory subunit, gene hisZ (BCA_1459), UniProt C1EMB3
  Location: Cytoplasm
  Function: Required for the first step of histidine biosynthesis. May allow the feedback regulation of ATP phosphoribosyltransferase activity by histidine.
  Evidence for the pathway: by sequence model
Step 2 of 9: Phosphoribosyl-ATP pyrophosphatase, gene hisE (BCA_1467), UniProt C1EMQ9, EC 3.6.1.31
  1-(5-phospho-beta-D-ribosyl)-ATP + H2O = 1-(5-phospho-beta-D-ribosyl)-5'-AMP + diphosphate + H(+) [RHEA:22828]
  Location: Cytoplasm
  Evidence for the pathway: by sequence model
Step 3 of 9: Phosphoribosyl-AMP cyclohydrolase, gene hisI (BCA_1466), UniProt C1EMQ8, EC 3.5.4.19
  1-(5-phospho-beta-D-ribosyl)-5'-AMP + H2O = 1-(5-phospho-beta-D-ribosyl)-5-[(5-phospho-beta-D-ribosylamino)methylideneamino]imidazole-4-carboxamide [RHEA:20049]
  Cofactors: Mg(2+), Zn(2+)
  Location: Cytoplasm
  Function: Catalyzes the hydrolysis of the adenine ring of phosphoribosyl-AMP.
  Evidence for the pathway: by sequence model
Step 4 of 9: 1-(5-phosphoribosyl)-5-[(5-phosphoribosylamino)methylideneamino] imidazole-4-carboxamide isomerase, gene hisA (BCA_1464), UniProt C1EMQ6, EC 5.3.1.16
  1-(5-phospho-beta-D-ribosyl)-5-[(5-phospho-beta-D-ribosylamino)methylideneamino]imidazole-4-carboxamide = 5-[(5-phospho-1-deoxy-D-ribulos-1-ylimino)methylamino]-1-(5-phospho-beta-D-ribosyl)imidazole-4-carboxamide [RHEA:15469]
  Location: Cytoplasm
  Evidence for the pathway: by sequence model
Step 5 of 9: Imidazole glycerol phosphate synthase subunit HisF, gene hisF (BCA_1465), UniProt C1EMQ7, EC 4.3.2.10
  5-[(5-phospho-1-deoxy-D-ribulos-1-ylimino)methylamino]-1-(5-phospho-beta-D-ribosyl)imidazole-4-carboxamide + L-glutamine = D-erythro-1-(imidazol-4-yl)glycerol 3-phosphate + 5-amino-1-(5-phospho-beta-D-ribosyl)imidazole-4-carboxamide + L-glutamate + H(+) [RHEA:24793]
  Location: Cytoplasm
  Function: IGPS catalyzes the conversion of PRFAR and glutamine to IGP, AICAR and glutamate. The HisF subunit catalyzes the cyclization activity that produces IGP and AICAR from PRFAR using the ammonia provided by the HisH subunit.
  Evidence for the pathway: by sequence model
Step 5 of 9: Imidazole glycerol phosphate synthase subunit HisH, gene hisH (BCA_1463), UniProt C1EMQ5, EC 4.3.2.10, 3.5.1.2
  5-[(5-phospho-1-deoxy-D-ribulos-1-ylimino)methylamino]-1-(5-phospho-beta-D-ribosyl)imidazole-4-carboxamide + L-glutamine = D-erythro-1-(imidazol-4-yl)glycerol 3-phosphate + 5-amino-1-(5-phospho-beta-D-ribosyl)imidazole-4-carboxamide + L-glutamate + H(+) [RHEA:24793]
  L-glutamine + H2O = L-glutamate + NH4(+) [RHEA:15889]
  Location: Cytoplasm
  Function: IGPS catalyzes the conversion of PRFAR and glutamine to IGP, AICAR and glutamate. The HisH subunit catalyzes the hydrolysis of glutamine to glutamate and ammonia as part of the synthesis of IGP and AICAR. The resulting ammonia molecule is channeled to the active site of HisF.
  Evidence for the pathway: by sequence model
Step 6 of 9: Imidazoleglycerol-phosphate dehydratase, gene hisB (BCA_1462), UniProt C1EMQ4, EC 4.2.1.19
  D-erythro-1-(imidazol-4-yl)glycerol 3-phosphate = 3-(imidazol-4-yl)-2-oxopropyl phosphate + H2O [RHEA:11040]
  Location: Cytoplasm
  Evidence for the pathway: by sequence model
